Drug group: Plasmin inhibitor
KEGG drug group DG01540

## Class
- Blood modifier agent
- DG02016  Hemostatics
- DG02012  Antifibrinolytic

## Members
- D00160  Aminocaproic acid (USP/INN); Epsilon-Aminocaproic acid (JAN)  <US>
- D01136  Tranexamic acid (JP19/USP/INN)  <JP/US>
- D07568  Aminomethylbenzoic acid
